# RNA polymerase II complex, incomplete (CBP, RPBI, PCAF, BAF47), chromatin structure modifying

Organism: Homo sapiens

## Subunits
CREB-binding protein (CREBBP, UniProt Q92793), EC 2.3.1.48. Acetylates histones, giving a specific tag for transcriptional activation. Also acetylates non-histone proteins, like NCOA3 and FOXO1. Binds specifically to phosphorylated CREB and enhances its transcriptional activity toward cAMP-responsive genes. Acts as a coactivator of ALX1 in the presence of EP300.
Histone acetyltransferase KAT2B (KAT2B, UniProt Q92831), EC 2.3.1.48. Functions as a histone acetyltransferase (HAT) to promote transcriptional activation. Has significant histone acetyltransferase activity with core histones (H3 and H4), and also with nucleosome core particles. Inhibits cell-cycle progression and counteracts the mitogenic activity of the adenoviral oncoprotein E1A. In case of HIV-1 infection, it is recruited by the viral protein Tat. Regulates Tat's transactivating activity and may help inducing chromatin remodeling of proviral genes.
DNA-directed RNA polymerase II subunit RPB1 (POLR2A, UniProt P24928), EC 2.7.7.6; 2.7.7.48. DNA-dependent RNA polymerase catalyzes the transcription of DNA into RNA using the four ribonucleoside triphosphates as substrates. Largest and catalytic component of RNA polymerase II which synthesizes mRNA precursors and many functional non-coding RNAs. Forms the polymerase active center together with the second largest subunit. Pol II is the central component of the basal RNA polymerase II transcription machinery. It is composed of mobile elements that move relative to each other. RPB1 is part of the core element with the central large cleft, the clamp element that moves to open and close the cleft and the jaws that are thought to grab the incoming DNA template. At the start of transcription, a single stranded DNA template strand of the promoter is positioned within the central active site cleft of Pol II. A bridging helix emanates from RPB1 and crosses the cleft near the catalytic site and is thought to promote translocation of Pol II by acting as a ratchet that moves the RNA-DNA hybrid through the active site by switching from straight to bent conformations at each step of nucleotide addition. During transcription elongation, Pol II moves on the template as the transcript elongates. Elongation is influenced by the phosphorylation status of the C-terminal domain (CTD) of Pol II largest subunit (RPB1), which serves as a platform for assembly of factors that regulate transcription initiation, elongation, termination and mRNA processing. Acts as a RNA-dependent RNA polymerase when associated with small delta antigen of Hepatitis delta virus, acting both as a replicate and transcriptase for the viral RNA circular genome.
SWI/SNF-related matrix-associated actin-dependent regulator of chromatin subfamily B member 1 (SMARCB1, UniProt Q12824). Core component of the BAF (hSWI/SNF) complex. This ATP-dependent chromatin-remodeling complex plays important roles in cell proliferation and differentiation, in cellular antiviral activities and inhibition of tumor formation. The BAF complex is able to create a stable, altered form of chromatin that constrains fewer negative supercoils than normal. This change in supercoiling would be due to the conversion of up to one-half of the nucleosomes on polynucleosomal arrays into asymmetric structures, termed altosomes, each composed of 2 histones octamers. Stimulates in vitro the remodeling activity of SMARCA4/BRG1/BAF190A. Involved in activation of CSF1 promoter. Belongs to the neural progenitors-specific chromatin remodeling complex (npBAF complex) and the neuron-specific chromatin remodeling complex (nBAF complex). During neural development a switch from a stem/progenitor to a post-mitotic chromatin remodeling mechanism occurs as neurons exit the cell cycle and become committed to their adult state. The transition from proliferating neural stem/progenitor cells to post-mitotic neurons requires a switch in subunit composition of the npBAF and nBAF complexes. As neural progenitors exit mitosis and differentiate into neurons, npBAF complexes which contain ACTL6A/BAF53A and PHF10/BAF45A, are exchanged for homologous alternative ACTL6B/BAF53B and DPF1/BAF45B or DPF3/BAF45C subunits in neuron-specific complexes (nBAF). The npBAF complex is essential for the self-renewal/proliferative capacity of the multipotent neural stem cells. The nBAF complex along with CREST plays a role regulating the activity of genes essential for dendrite growth (By similarity). Plays a key role in cell-cycle control and causes cell cycle arrest in G0/G1.